Pathway: LPS lipid A biosynthesis
Organism: Acinetobacter baumannii (strain ATCC 17978 / DSM 105126 / CIP 53.77 / LMG 1025 / NCDC KC755 / 5377)

Class: Bacterial outer membrane biogenesis

Member: UDP-3-O-acylglucosamine N-acyltransferase, gene lpxD (A1S_1967), UniProt A3M650, EC 2.3.1.191
  a UDP-3-O-[(3R)-3-hydroxyacyl]-alpha-D-glucosamine + a (3R)-hydroxyacyl-[ACP] = a UDP-2-N,3-O-bis[(3R)-3-hydroxyacyl]-alpha-D-glucosamine + holo-[ACP] + H(+) [RHEA:53836]
  Function: Catalyzes the N-acylation of UDP-3-O-acylglucosamine using 3-hydroxyacyl-ACP as the acyl donor. Is involved in the biosynthesis of lipid A, a phosphorylated glycolipid that anchors the lipopolysaccharide to the outer membrane of the cell.
  Evidence for the pathway: by sequence model
